Organism: Homo sapiens
Source: DisGeNet, disease

Members (2):
1. INS, SHANK3

Category: 22q13.3 Deletion Syndrome